MNXR193729: reaction in the MetaNetX namespace

Reaction: (24E)-24-ethylidenelophenol + 2 a reduced b-type cytochrome + O2 = (24E)-4alpha-hydroxymethyl-stigmasta-7,24(241)-dien-3beta-ol + 2 an oxidized b-type cytochrome + H2O
Not balanced or not checked.
Compounds:
- (24E)-24-ethylidenelophenol (MNXM1132782; metacycM:CPD-24186), C30H50O, charge 0, SMILES C/C=C(\CC[C@@H](C)[C@H]1CC[C@H]2C3=CC[C@H]4[C@H](C)[C@@H](O)CC[C@]4(C)[C@H]3CC[C@]12C)C(C)C
- a reduced b-type cytochrome (MNXM726611; metacycM:Cytochromes-B-Reduced), C34H30FeN4O4*, charge -2, SMILES [*][Fe-2]123N4C5=CC6=[N+]1C(=CC1=C(C=C)C(C)=C(C=C7C(C)=C(CCC(=O)[O-])C(=[N+]72)C=C4C(CCC(=O)[O-])=C5C)N13)C(C)=C6C=C
- O2 (MNXM735438; chebi:15379), O2, charge 0, SMILES O=O
- (24E)-4alpha-hydroxymethyl-stigmasta-7,24(241)-dien-3beta-ol (MNXM1132783; metacycM:CPD-24187), C30H50O2, charge 0, SMILES C/C=C(\CC[C@@H](C)[C@H]1CC[C@H]2C3=CC[C@H]4[C@H](CO)[C@@H](O)CC[C@]4(C)[C@H]3CC[C@]12C)C(C)C
- an oxidized b-type cytochrome (MNXM726594; metacycM:Cytochromes-B-Oxidized), C34H30FeN4O4*, charge -1, SMILES [*][Fe-]123N4C5=CC6=[N+]1C(=CC1=C(C=C)C(C)=C(C=C7C(C)=C(CCC(=O)[O-])C(=[N+]72)C=C4C(CCC(=O)[O-])=C5C)N13)C(C)=C6C=C
- H2O (WATER; mnx:WATER), H2O, charge 0, SMILES [H]O[H]

The same reaction in each source database:
- MetaCyc RXN-22200: (24E)-24-ethylidenelophenol + 2 a ferrocytochrome b5 + dioxygen + 2 H+ => (24E)-4alpha-hydroxymethyl-stigmasta-7,24(241)-dien-3beta-ol + 2 a ferricytochrome b5 + H2O
